C86-trans-methoxy-mycolate-pks13 (cpd22501) in ModelSEED biochemistry

formula C86H169O3R, charge 0; SMILES *C(=O)C(CCCCCCCCCCCCCCCCCCCCCCCCCC)[C@H](O)CCCCCCCCCCCCCCCC1CC1C(C)CCCCCCCCCCCCCCCC(OC)C(C)CCCCCCCCCCCCCCCCCC

Synonyms: a C86-trans-methoxy-mycolate-[pks13]

MetaCyc C86-trans-methoxy-mycolate-pks13

Formed in:
- 2 H+ + 3-oxo-C86-trans-methoxy-mycolate-pks13 <=> C86-trans-methoxy-mycolate-pks13 (rxn26567, EC 1.-.-.-)
Consumed in:
- C86-trans-methoxy-mycolate-pks13 + D-mannopyranosyl-1-phosphoheptaprenol <=> 6-O-trans-methoxy-mycolyl-beta-D-mannopyranosyl-1-phosphoheptaprenol + Polyketide-ACP-Proteins (rxn26610)
- C86-trans-methoxy-mycolate-pks13 + D-mannopyranosyl-1-phosphoheptaprenol <=> H+ + RH + 6-O-trans-methoxy-mycolyl-beta-D-mannopyranosyl-1-phosphoheptaprenol (rxn41971)
- Acceptor + C86-trans-methoxy-mycolate-pks13 <=> Donor-H2 (rxn45403)